Regulon: HexR regulon
Organism: Chromohalobacter salexigens DSM 3043
Source: RegPrecise 3
Regulator type: Transcription factor
Regulation mode: repressor (activator)
Size: 15 genes in 8 operons
Method: comparative genomics reconstruction; positions are relative to the first gene's start codon
Biological process: Central carbohydrate metabolism
Effector: 2-keto-3-deoxy-6-phosphogluconate
Regulator family: RpiR
Regulator locus tag: Csal_2742
Regulog: HexR - Oceanospirillales/Alteromonadales

Regulated operons:
- edd-glk-aldE-PF00248. Site: TTGGAAGAATACTACAA at -114 (score 5.3). Genes: edd (Csal_0936): Phosphogluconate dehydratase (EC 4.2.1.12); glk (Csal_0935): Glucokinase (EC 2.7.1.2); aldE (Csal_0934): Aldose 1-epimerase; PF00248 (Csal_0933): Putative aldo/keto reductase.
- zwf-pgl-eda. Site: TGGTAGTAAAGTTACAT at -89 (score 4.6). Genes: zwf (Csal_2741): Glucose-6-phosphate 1-dehydrogenase (EC 1.1.1.49); pgl (Csal_2740): 6-phosphogluconolactonase (EC 3.1.1.31), eukaryotic type; eda (Csal_2739): 4-Hydroxy-2-oxoglutarate aldolase (EC 4.1.3.16) / 2-dehydro-3-deoxyphosphogluconate aldolase (EC 4.1.2.14).
- gapA. Site: TTGTAGTATTCTTCCAA at -69 (score 5.3). Genes: gapA (Csal_0937): NAD-dependent glyceraldehyde-3-phosphate dehydrogenase (EC 1.2.1.12).
- pykA-mgsA. Site: ATGTAGTAAAATAACCA at -68 (score 4.3). Genes: pykA (Csal_1559): Pyruvate kinase (EC 2.7.1.40); mgsA (Csal_1558): Methylglyoxal synthase (EC 4.2.3.3).
- aceE-aceF. Site: CTGTAAGGAAATTACAG at -137 (score 4.7). Genes: aceE (Csal_0855): Pyruvate dehydrogenase E1 component (EC 1.2.4.1); aceF (Csal_0856): Dihydrolipoamide acetyltransferase component of pyruvate dehydrogenase complex (EC 2.3.1.12).
- aceA. Site: TTGTAGTCAAACTACAA at -222 (score 5.4). Genes: aceA (Csal_2449): Isocitrate lyase (EC 4.1.3.1).
- ppsA. Site: TTGTAAAAATACTCCAA at -155 (score 5.2). Genes: ppsA (Csal_2062): Phosphoenolpyruvate synthase (EC 2.7.9.2).
- hexR. Site: ATGTAACTTTACTACCA at -204 (score 4.6). Genes: hexR (Csal_2742): Central carbohydrate metabolism transcription regulator HexR, RpiR family.
